Curated chemical-gene interactions, Comparative Toxicogenomics Database
Organism: Mactra quadrangularis

The compound affects the activity of protein:
- SOD1 (PMID 20044031)

The compound results in increased expression of mRNA:
- SOD1 (PMID 20044031)

Compound: Cadmium Chloride (MeSH D019256)
